Pathway figure: Intranasal nerve growth factor for prevention and recovery of the outcomes of traumatic brain injury
Paper: Intranasal nerve growth factor for prevention and recovery of the outcomes of traumatic brain injury. Luigi Manni, et al. Neural Regen Res. 2023 Apr;18(4):773-778. PMC9700084, F1
Candidate Homo sapiens genes, from OCR of the figure and alias matching: NGF, TLR4, CCND1, CAT

Caption: Intranasal NGF for TBI management.Intranasal NGF performs its functions by modulating different nervous cell types: microglia (green cells), astrocytes (blue cells), and neurons (yellow cell). (A) TrkA challenge by NGF on microglia cells (black solid lines) promotes clearance of Aβ peptides reducing Aβ accumulation and plaques-mediated cytotoxic effects. Moreover, TrkA/NGF signaling (black solid lines) inhibits TLR4-mediated activation of the NF-κB pathway (gray dotted lines), thereby downregulating the release of proinflammatory cytokines. (B) NGF-mediated activation of p75NTR interferes with astrocyte proliferation by blocking (black solid lines) cyclin D1-mediated cell cycle progression to the S phase (gray dotted lines). (C) NGF has a pro-angiogenic activity, stimulating the production and the release of VEGF. (D) Cell membrane TrkA challenge by NGF promotes upregulation of Bcl-2 and downregulation of caspase-3 limiting the mitochondria-mediated apoptosis (black solid lines). Furthermore, the challenge of TrkA receptors exposed to mitochondrial membrane negatively affects Ca2+ mitochondrial entry and ROS production/release. (E) NGF signaling limits tau hyper-phosphorylation, inhibiting aggregation in neurofibrillary tangles (NFTs). Furthermore, NGF regulates the levels of APP phosphorylation, thus controlling APP/TrkA binding, which in turn, by masking the β- and α-secretase cleavage sites, limits the formation of Aβ plaques. Black solid lines indicate direct action of the receptor challenge by NGF; gray dotted lines show pathways altered by the action of NGF. Aβ: Amyloid beta; APP: amyloid precursor protein; Bcl2: B-cell lymphoma 2; NFT: neurofibrillary tangles; NGF: nerve growth factor; p75NTR: p75 neurotrophin receptor; ROS: reactive oxygen species; TLR4: Toll-like receptor 4; TrkA: tropomyosin receptor kinase A; VEGF: vascular-endothelial growth factor.
